# cytochrome P450 family 72 subfamily A68
KEGG ortholog K23809
Symbol: CYP72A68
EC: 1.14.14.-

Functional classification:
- KEGG Orthology (KO) > Brite Hierarchies > Protein families: metabolism > Cytochrome P450
- Cytochrome P450 > Cytochrome P450, plant type > CYP72 family

References:
- Seki H et al. Triterpene functional genomics in licorice for identification of CYP72A154 involved in the biosynthesis of glycyrrhizin. Plant Cell 23:4112-23 (2011) doi:10.1105/tpc.110.082685
- Fukushima EO et al. Combinatorial biosynthesis of legume natural and rare triterpenoids in engineered yeast. Plant Cell Physiol 54:740-9 (2013) doi:10.1093/pcp/pct015
